VPS34, phosphatidylinositol 3-kinase VPS34 (Arabidopsis thaliana)
============================================================

Lipid-related gene in the LIPID MAPS Proteome Database (LMP010785). Gene ID 842344. UniProt P42339.

Synonyms: ATVPS34; F8A5.4; F8A5_4; PHOSPATIDYLINOSITOL 3-KINASE; PHOSPHATIDYLINOSITOL 3-KINASE; PI3K; vacuolar protein sorting 34; VPS34
Alternate names: phosphatidylinositol 3-kinase VPS34
EC Number: 2.7.1.137
Summary: Encodes a phosphatidylinositol 3-kinase that is expressed in most plant tissues. Defects in VPS34 affect a number of cellular processes. Loss of function mutations are not transmitted through the male gametophyte due to defects in microgametogenesis therefore it is difficult to assess the effects of loss of VPS34 function in the whole plant. Involved in salt-stress responses.
Catalytic Activity: ATP + 1-phosphatidyl-1D-myo-inositol = ADP + 1-phosphatidyl-1D-myo-inositol 3-phosphate.
Similarity: Belongs to the PI3/PI4-kinase family. {ECO:0000255 PROSITE-ProRule:PRU00880}.
Similarity: Contains 1 C2 PI3K-type domain. {ECO:0000255 PROSITE- ProRule:PRU00880}.
Similarity: Contains 1 PI3K/PI4K domain. {ECO:0000255 PROSITE- ProRule:PRU00269}.
Similarity: Contains 1 PIK helical domain. {ECO:0000255 PROSITE- ProRule:PRU00878}.
KEGG pathways: Inositol phosphate metabolism; Phagosome; Regulation of autophagy
Reactome pathways: Synthesis of PIPs at the late endosome membrane
GO function: 1-phosphatidylinositol-3-kinase activity (IEA); ATP binding (IEA)
GO process: endocytosis (IDA); microgametogenesis (IMP); phosphatidylinositol-mediated signaling (IEA); reactive oxygen species metabolic process (IMP); response to salt stress (IMP)
Domains: Armadillo-type fold; C2 domain; Phosphatidylinositol 3-/4-kinase, catalytic domain; Phosphatidylinositol 3-kinase, C2 domain; Phosphatidylinositol 3-kinase, Vps34 type; Phosphatidylinositol 3/4-kinase, conserved site; Phosphatidylinositol Kinase; Phosphoinositide 3-kinase, accessory (PIK) domain; Protein kinase-like domain